# dolichyl-diphosphate:polyphosphate phosphotransferase
KEGG reaction R02186

[Equation]
Dolichyl diphosphate + Polyphosphate <=> Dolichyl phosphate + Polyphosphate

[Compounds]
- Dolichyl phosphate (C00110, C20H37O4P(C5H8)n)
- Polyphosphate (C00404, H4P2O7(HPO3)n)
- Dolichyl diphosphate (C00621, C20H38O7P2(C5H8)n)

[Substrate-product pairs]
- Dolichyl phosphate / Dolichyl diphosphate (RC00002)

[Enzymes]
- dolichyl-diphosphate---polyphosphate phosphotransferase (EC 2.7.4.20)

[Cross-references]
- RHEA: 19420
